Kinetic measurements of one enzymatic reaction
Rattus norvegicus: cholestanetriol 26-monooxygenase (EC 1.14.15.15).
  - forward direction; rate law Michaelis-Menten; pH 7.7, 30 °C; Km(3alpha,7alpha-Dihydroxy-5beta-cholestane) 1e-05 M, concentration(NADPH) 0.001 M, kcat 0.1833 s^-1, concentration(3alpha,7alpha-Dihydroxy-5beta-cholestane) 5e-06 to 4e-05 M, concentration(unknown compound) 2e-08 M
  - forward direction; rate law Competitive inhibition; pH 7.7, 30 °C; kcat 0.1833 s^-1, Ki(3alpha,7alpha,12alpha-Trihydroxy-5beta-cholestane) 4e-06 M, concentration(NADPH) 0.001 M, concentration(3alpha,7alpha-Dihydroxy-5beta-cholestane) 0 to 4e-05 M, concentration(unknown compound) 2e-08 M, concentration(3alpha,7alpha,12alpha-Trihydroxy-5beta-cholestane) 0 to 4e-05 M, Km(3alpha,7alpha-Dihydroxy-5beta-cholestane) 1e-05 M

Reaction: H+ + NADPH + O2 + 3alpha,7alpha-Dihydroxy-5beta-cholestane <-> H2O + NADP+ + 3alpha,7alpha,26-Trihydroxy-5beta-cholestane (SABIO-RK)